benzamide hydro-lyase
KEGG reaction R05596

## Equation
Benzonitrile + H2O <=> Benzamide

## Compounds
  H2O (C00001, H2O)
  Benzonitrile (C09814, C7H5N)
  Benzamide (C09815, C7H7NO)

## Substrate-product pairs
  Benzonitrile / Benzamide (RC01432)

## Pathways
  Aminobenzoate degradation (map00627)
  Microbial metabolism in diverse environments (map01120)

## Enzymes
  nitrile hydratase (EC 4.2.1.84)

## Orthologs
  nitrile hydratase subunit alpha (nthA, K01721)
  nitrile hydratase subunit beta (nthB, K20807)
